hsa-miR-8059
Homo sapiens, miRTarBase

Content: experimentally tested microRNA to target interactions; genes are those of the organism named

Weak evidence from HITS-CLIP, PMID 19536157 (10):
- INSIG2 (insulin induced gene 2)
- INTS14 (integrator complex subunit 14)
- APBA1 (amyloid beta precursor protein binding family A member 1)
- CYP27B1 (cytochrome P450 family 27 subfamily B member 1)
- DERL2 (derlin 2)
- ABI2 (abl interactor 2)
- TRIM17 (tripartite motif containing 17)
- PRKAB2 (protein kinase AMP-activated non-catalytic subunit beta 2)
- ERCC6L (ERCC excision repair 6 like DNA helicase)
- CHST4 (carbohydrate sulfotransferase 4)

Weak evidence from HITS-CLIP, PMID 21572407 (1):
- APOL4 (apolipoprotein L4)

Weak evidence from HITS-CLIP, PMID 23313552 (2):
- MIDN (midnolin)
- SPTBN2 (spectrin beta, non-erythrocytic 2)

Weak evidence from HITS-CLIP, PMID 23824327 (6):
BHLHE40, CASTOR2, CILP2, PHKG1, SLC7A6OS, SYVN1

Weak evidence from HITS-CLIP, PMID 27418678 (1):
SCYL3

Weak evidence from PAR-CLIP, PMID 20371350 (2):
FOXC1, CERS1

Weak evidence from PAR-CLIP, PMID 21572407 (3):
KIF3B, RAP1A, SERTAD3

Weak evidence from PAR-CLIP, PMID 22012620 (4):
COL18A1 BTBD1 FGD6 ATXN1L

Weak evidence from PAR-CLIP, PMID 22291592 (1):
TUBAL3

Weak evidence from PAR-CLIP, PMID 23446348 (5):
GTF2IRD2 GDI1 KCTD15 HNRNPUL1 GATAD2B

Weak evidence from PAR-CLIP, PMID 23592263 (15):
DVL3, MCFD2, NAT9, NFASC, NFIB, POU2F1, PTGES2, SERBP1, SLC7A5, TAB2, TACC2, TUBB2A, UNC119B, VMA22, ZDHHC6

Weak evidence from PAR-CLIP, PMID 23708386 (1):
VPS26C

Weak evidence from PAR-CLIP, PMID 24398324 (1):
- NCOA2 (nuclear receptor coactivator 2)

Weak evidence from PAR-CLIP, PMID 26701625 (11):
- COPZ1 (coat protein complex I subunit zeta 1)
- EREG (epiregulin)
- GABRQ (gamma-aminobutyric acid type A receptor subunit theta)
- GIPC1 (GIPC PDZ domain containing family member 1)
- PISD (phosphatidylserine decarboxylase)
- RBM20 (RNA binding motif protein 20)
- SCN4B (sodium voltage-gated channel beta subunit 4)
- SHOX2 (SHOX homeobox 2)
- TIMP1 (TIMP metallopeptidase inhibitor 1)
- TUBB (tubulin beta class I)
- UBR4 (ubiquitin protein ligase E3 component n-recognin 4)

Weak evidence from PAR-CLIP, PMID 27292025 (3):
- BMP8A (bone morphogenetic protein 8a)
- DUSP2 (dual specificity phosphatase 2)
- PPIA (peptidylprolyl isomerase A)
